Pathway figure: N‐A‐Acetyltransferase 10 inhibits invasion and metastasis of oral squamous cell carcinoma via regulating Pirh2‐p53 signalling pathway
Paper: N‐α‐Acetyltransferase 10 inhibits invasion and metastasis of oral squamous cell carcinoma via regulating Pirh2‐p53 signalling pathway. Fazhan Wang, et al. J Cell Mol Med. 2022 May;26(10):2921-2934. PMC9097830, F7

Caption: Schematic representation depicting the effects of NAA10 on OSCC invasion and metastasis. NAA10, by interacting with p65 and inhibiting the phosphorylation of p65, inhibits p65 goes into the cell nucleus and binds to Pirh2 promoter, and further attenuates the transcription expression of Pirh2 gene. Thereby the inhibition of Pirh2 increased the expression of the down‐stream tumour suppressor genes p53, which leads to the down‐regulation of the expression of the downstream MMP‐2 and MMP‐9 genes and plays the role of inhibiting the invasion and metastasis of OSCC
